MNXR181868: aldehyde dehydrogenase [NAD(P)+]

Reaction: 2 H(+) + tetracosanoate + NADPH = NADP(+) + tetracosanal + H2O
Mass and charge balanced.
Compounds:
- H(+) (MNXM1; mnx:PROTON), H, charge 1, SMILES [H+]
- tetracosanoate (MNXM3297; chebi:31014), C24H47O2, charge -1, SMILES CCCCCCCCCCCCCCCCCCCCCCCC(=O)[O-]
- NADPH (MNXM738702; chebi:57783), C21H26N7O17P3, charge -4, SMILES NC(=O)C1=CN([C@@H]2O[C@H](COP(=O)([O-])OP(=O)([O-])OC[C@H]3O[C@@H](N4C=NC5=C4N=CN=C5N)[C@H](OP(=O)([O-])[O-])[C@@H]3O)[C@@H](O)[C@H]2O)C=CC1
- NADP(+) (MNXM5; chebi:58349), C21H25N7O17P3, charge -3, SMILES NC(=O)C1=CC=C[N+]([C@@H]2O[C@H](COP(=O)([O-])OP(=O)([O-])OC[C@H]3O[C@@H](N4C=NC5=C4N=CN=C5N)[C@H](OP(=O)([O-])[O-])[C@@H]3O)[C@@H](O)[C@H]2O)=C1
- tetracosanal (MNXM83810; chebi:169310), C24H48O, charge 0, SMILES CCCCCCCCCCCCCCCCCCCCCCCC=O
- H2O (WATER; mnx:WATER), H2O, charge 0, SMILES [H]O[H]
EC numbers: 1.2.1.5 (aldehyde dehydrogenase [NAD(P)(+)])

The same reaction in each source database:
- ModelSEED rxn36556 (aldehyde dehydrogenase [NAD(P)+]; ALDEHYDE-DEHYDROGENASE-NADORNOP+-RXN.c.metaexp.CPD-7885_NADP_NADPH_TETRACOSANOATE; ALDH; aldehyde:NAD(P)+ oxidoreductase): H2O + NADP + tetracosanal = NADPH + 2 H+ + tetracosanoate
